Congenital generalized lipodystrophy
KEGG disease H00419
Category: Inherited metabolic disorder

Congenital generalized lipodystrophy (CGL) is a rare autosomal recessive disease characterized by near total absence of adipose tissue from birth. Several metabolic alterations in carbohydrate (diabetes mellitus) and lipid metabolism and involvement of heart, bone and ovaries are also observed in this disease. Patients typically have low serum levels of leptin and adiponectin. Several genes were studied to identify the molecular alteration responsible for CGL, which have been found to contribute to lipid droplet formation in adipocytes.

Genes
* (CGL1) AGPAT2 (1-acylglycerol-3-phosphate O-acyltransferase 2)
* (CGL2) BSCL2 (BSCL2 lipid droplet biogenesis associated, seipin)
* (CGL3) CAV1 (caveolin 1)
* (CGL4) CAVIN1 (caveolae associated protein 1)
* (CGL5) PCYT1A (phosphate cytidylyltransferase 1A, choline)

Parent group
* Lipodystrophy

Classification
* Human diseases in ICD-11 classification > 05 Endocrine, nutritional or metabolic diseases > Endocrine diseases > Other disorders of glucose regulation or pancreatic internal secretion > 5A44  Insulin-resistance syndromes

Cross-references
* ICD-11: 5A44
* MeSH: D052497
* OMIM: 608594 269700 612526 613327 620680

References
* Simha V and Garg A. Inherited lipodystrophies and hypertriglyceridemia. Curr Opin Lipidol 20:300-8 (2009) doi:10.1097/MOL.0b013e32832d4a33
* Gomes KB et al. Clinical and molecular aspects of Berardinelli-Seip Congenital Lipodystrophy (BSCL). Clin Chim Acta 402:1-6 (2009) doi:10.1016/j.cca.2008.12.032
* Agarwal AK et al. AGPAT2 is mutated in congenital generalized lipodystrophy linked to chromosome 9q34. Nat Genet 31:21-3 (2002) PMID:11967537 [CGL1]
* Friguls B et al. Severe cardiac phenotype of Berardinelli-Seip congenital lipodystrophy in an infant with homozygous E189X BSCL2 mutation. Eur J Med Genet 52:14-6 (2009) PMID:19041432 [CGL2]
* Kim CA et al. Association of a homozygous nonsense caveolin-1 mutation with Berardinelli-Seip congenital lipodystrophy. J Clin Endocrinol Metab 93:1129-34 (2008) PMID:18211975 [CGL3]
* Hayashi YK et al. Human PTRF mutations cause secondary deficiency of caveolins resulting in muscular dystrophy with generalized lipodystrophy. J Clin Invest 119:2623-33 (2009) PMID:19726876 [CGL4]
* Payne F et al. Mutations disrupting the Kennedy phosphatidylcholine pathway in humans with congenital lipodystrophy and fatty liver disease. Proc Natl Acad Sci U S A 111:8901-6 (2014) PMID:24889630 [CGL5]
